Current Insights of the Potential Plant Bioactive Compounds on Modulating the mTOR Signaling Pathway in Regulating Oncological Disorders
Current Insights of the Potential Plant Bioactive Compounds on Modulating the mTOR Signaling Pathway in Regulating Oncological Disorders. Sonali Khanal, et al. Phytother Res. 2025 Jul 27;39(9). PMC12423487, F2

The autophagic mechanisms by regulating mTOR signaling pathways in oncological disorders

Text mining of the figure suggests these Homo sapiens genes: MTOR, ATG101, ATG13, ULK1, ATG3, ATG7, ATG14, TLR4
